Organism: Homo sapiens

Receptors in cell-cell communication lists:
ESR1 (Estrogen receptor): listed by MetaLinksDB; metabolite activation; score 800
PGR (Progesterone receptor): listed by MetaLinksDB; metabolite activation; score 861

Ligand: Medroxyprogesterone